Kinetic measurements of one enzymatic reaction
Escherichia coli: UDP-N-acetylmuramate---L-alanine ligase (EC 6.3.2.8), murC (P17952). Source: Overexpression, purification, and characterization of UDP-N-acetylmuramyl:L-alanine ligase from Escherichia coli (PMID 8550531).
  - forward direction; activated by Ammonium sulfate; cofactor Mg2+; rate law Michaelis-Menten; recombinant; 37 °C; concentration(UDP-N-acetylmuramate) 0.0006 M, concentration(ATP) 0.002 M, concentration(L-Serine) 0 to 0.05 M, concentration(Mg2+) 0.02 M, Km(L-Serine) 0.00199 M, concentration(Ammonium sulfate) 0.025 M, concentration(unknown compound) 0.0027 mg/ml, Vmax 0.0002127 mol s^-1 g^-1, kcat 11.4 s^-1, kcat/Km(L-Serine) 5700 M^-1 s^-1

Reaction: ATP + L-Serine + UDP-N-acetylmuramate <-> ADP + Phosphate + UDP-N-acetylmuramoyl-L-serine (SABIO-RK)